Adrenochrome o-semiquinone (Homo sapiens): relations recorded in Recon X
The pairs below are inferred automatically from reactions and complexes. Any citations are for those, not for the pair itself.

Adrenochrome o-semiquinone is produced from Adrenochrome [PMID 9164836].
Adrenochrome o-semiquinone is used to produce Adrenochrome [PMID 9164836].